MirhakkakSchaeuble2021 - a Candida albicans genome-scale metabolic model reconstruction (BioModels MODEL2110210002): Reactions with no subsystem (part 16 of 17)
Organism: Candida albicans
3082 reactions and 770 genes.

- NADPH + 3-dehydrosphinganine (C20) -> NADP(+) + sphinganine (C20) in the cytosol. R935ANIGER, encoded by KSR1 [CAALFM_CR07380CA].
- H2O + 3'-ketolactose -> beta-D-glucose + 3-keto-beta-D-galactose in the cytosol. 3-Ketolactose galactohydrolase, no gene assigned.
- H2O + (24E)-3alpha,7alpha,12alpha-trihydroxy-5beta-cholest-24-enoyl-CoA -> (24R,25R)-3alpha,7alpha,12alpha,24-tetrahydroxy-5beta-cholestanoyl CoA in the cytosol. (24R,25R)-3alpha,7alpha,12alpha,24-tetrahydroxy-5beta-cholestanoyl-CoA hydro-lyase, no gene assigned.
- H2O + 8,11,14-Eicosatrienoyl-CoA -> CoA + (8Z,11Z,14Z)-Icosatrienoic acid in the cytosol. acyl-CoA thioesterase, no gene assigned.
- H2O + P1,P6-Bis(5'-adenosyl)hexaphosphate <-> 2 ATP in the cytosol. P1,P6-bis(5'-adenosyl)hexaphosphate nucleotidohydrolase (ATP-forming), no gene assigned.
- NADH + 3-Oxo-OPC6-CoA -> NAD(+) + 3-Hydroxy-OPC6-CoA in the cytosol. rxn07684, no gene assigned.
- ATP + H2Dtpp-mP <-> diphosphate + adenylyl-molybdopterin in the cytosol. RXN8344MetaCyc, no gene assigned.
- H2O + 2',3'-Cyclic GMP <-> guanosine 2'-monophosphate in the cytosol. RXN12058MetaCyc, encoded by CAALFM_CR06690CA.
- H2O + guanosine 2'-monophosphate -> phosphate + guanosine in the cytosol. RXN14512MetaCyc, encoded by CAALFM_C101400CA or ISN1 [CAALFM_C101650WA] or SAC1 [CAALFM_C109990WA] or CAALFM_C303860WA or CAALFM_C400880WA or CAALFM_C504360CA or CAALFM_C603040CA.
- oxygen + cis-4-hydroxy-D-proline -> H2O2 + 1-pyrroline-4-hydroxy-2-carboxylate in the cytosol. cis-4-Hydroxy-D-proline:oxygen oxidoreductase (deaminating), encoded by DAO1 [CAALFM_C103670CA].
- H2O + 1-pyrroline-4-hydroxy-2-carboxylate -> 2,5-dioxopentanoate + NH3 in the cytosol. 1-Pyrroline-4-hydroxy-2-carboxylate aminohydrolase (decyclizing), no gene assigned.
- FADH2 + (2E)-5-methylhexa-2,4-dienoyl-CoA -> FAD + 5-methylhex-4-enoyl-CoA in the cytosol. rxn07881, no gene assigned.
- H2O + AMP -> phosphate + adenosine in the cytosol. r1613YCM606R00183, encoded by PHO100 [CAALFM_C107430WA].
- ATP + bicarbonate + 3-oxo-24-ethyl-cholest-4,24-dien-26-oyl-CoA <-> ADP + phosphate + 3-oxo-24-(isopropanoyl)-cholest-4,24-dien-26-oyl-CoA in the cytosol. 3-oxo-24-ethyl-cholest-4,24-dien-26-oyl-CoA carboxylase, no gene assigned.
- NADH + (6Z,9Z,12Z,15Z,18Z,21Z)-3-Oxotetracosahexa-6,9,12,15,18,21-enoyl-CoA -> NAD(+) + (6Z,9Z,12Z,15Z,18Z,21Z)-3-Hydroxytetracosahexa-6,9,12,15,18,21-enoyl-CoA in the cytosol. rxn07726, encoded by IFE1 [CAALFM_C104750WA] or IFE2 [CAALFM_CR05340CA] or FOX2 [CAALFM_C300810CA] or CAALFM_C401510WA.
- H2O + Phosphoenol-4-deoxy-3-tetrulosonate -> 3-Phospho-D-erythronate in the cytosol. 3-Phospho-D-erythronate hydro-lyase, encoded by ENO1 [CAALFM_C108500CA].
- H2O + NADH <-> AMP + NMNH in the cytosol. NADH pyrophosphatase, encoded by CAALFM_C602410WA.
- (1R)-Hydroxy-(2R)-glutathionyl-1,2-dihydronaphthalene -> glutathione + (1R,2S)-Naphthalene 1,2-oxide in the cytosol. (1R)-hydroxy-(2R)-glutathionyl-1,2-dihydronaphthalene glutathione-lyase (epoxide-forming), encoded by URE2 [CAALFM_C204710CA] or GTT13 [CAALFM_C303580CA] or GTT12 [CAALFM_C303600CA] or GTT11 [CAALFM_C303720WA] or GTT1 [CAALFM_C305630WA] or GST2 [CAALFM_C402990CA] or GST1 [CAALFM_C406900WA] or GST3 [CAALFM_CR06460WA].
- (1R,2S)-Naphthalene 1,2-oxide -> 2-naphthol in the cytosol. rxn04818, no gene assigned.
- (1R,2S)-Naphthalene 1,2-oxide -> 1-naphthol in the cytosol. rxn04816, no gene assigned.
- AMP + GTP <-> ADP + GDP in the cytosol. r0150YCM606, encoded by CAALFM_C700060CA.
- NADH + (6Z,9Z,12Z,15Z,18Z)-3-Oxotetracosapenta-6,9,12,15,18-enoyl-CoA -> NAD(+) + (6Z,9Z,12Z,15Z,18Z)-3-Hydroxytetracosapenta-6,9,12,15,18-enoyl-CoA in the cytosol. rxn07742, encoded by IFE1 [CAALFM_C104750WA] or IFE2 [CAALFM_CR05340CA] or FOX2 [CAALFM_C300810CA] or CAALFM_C401510WA.
- H2O + GDP -> phosphate + GMP in the cytosol. r0789YCM606R00328, encoded by GDA1 [CAALFM_C306120CA] or CAALFM_C406230CA.
- (-)-isodihydrocarvone <-> (-)-dihydrocarvone in the cytosol. rxn04247, no gene assigned.
- CoA + 3-Oxo-OPC6-CoA -> acetyl-CoA + OPC4-CoA in the cytosol. rxn07685, encoded by POT1-2 [CAALFM_C200780WA] or FOX3 [CAALFM_C301460CA] or POT1 [CAALFM_CR00150CA].
- ATP + 5-Formyltetrahydrofolate -> ADP + phosphate + 5,10-methenyltetrahydrofolate in the cytosol. r0084YCM606R02301, encoded by CAALFM_C102020WA.
- ATP + ADP -> phosphate + P(1),P(4)-bis(5'-adenosyl) tetraphosphate in the cytosol. r0222YCM606R00126, encoded by APA2 [CAALFM_C603410CA].
- diphosphate + AMP + chenodeoxycholoyl-CoA <-> ATP + CoA + chenodeoxycholate in the cytosol. chenodeoxycholate:CoA ligase (AMP-forming), no gene assigned.
- FADH2 + chenodeoxycholate <-> H2O + FAD + lithocholate in the cytosol. lithocholate:FAD oxidoreductase (7alpha-dehydroxylating), no gene assigned.
- H2O + Lidocaine -> 2,6-Dimethylaniline + N,N-Diethylglycine in the cytosol. Lidocaine amidohydrolase, no gene assigned.
- delta-carotene <-> alpha-carotene in the cytosol. carotenoid beta-end group lyase (decyclizing), no gene assigned.
- H2O + (R)-mandelamide <-> NH3 + (R)-mandelate in the cytosol. mandelamide hydrolase, no gene assigned.
- 2 H2O2 -> 2 H2O + oxygen in the cytosol. r0255YCM606R00009, encoded by CAT1 [CAALFM_C106810WA].
- H2O + GTP -> formate + 7,8-dihydroneopterin 3'-triphosphate in the cytosol. r0524YCM606R00424, encoded by CAALFM_C504720CA.
- L-allothreonine -> glycine + acetaldehyde in the cytosol. r0675YCM606R06171, encoded by GLY1 [CAALFM_C110450WA] or CAALFM_CR04880WA.
- H2O + (2E,6Z,9Z,12Z,15Z,18Z,21Z)-Tetracosahepta-2,6,9,12,15,18,21-enoyl-CoA -> (6Z,9Z,12Z,15Z,18Z,21Z)-3-Hydroxytetracosahexa-6,9,12,15,18,21-enoyl-CoA in the cytosol. rxn07725, no gene assigned.
- H2O + miraxanthin V -> dopamine + betalamate in the cytosol. R08835, no gene assigned.
- Pyrene-1,2-oxide <-> 1-Hydroxypyrene in the cytosol. R09170, no gene assigned.
- 6-hydroxyhexan-6-olide -> 6-oxohexanoate in the cytosol. rxn12004, no gene assigned.
- NADPH + 6-oxohexanoate -> NADP(+) + 6-hydroxyhexanoate in the cytosol. 6-Hydroxyhexanoate:NADP+ oxidoreductase, encoded by CAALFM_C602480WA.
- ATP + GDP -> ADP + GTP in the cytosol. r0800YCM606R00330, encoded by YNK1 [CAALFM_C502890WA].
- S-(2,2-Dichloro-1-hydroxy)ethyl glutathione -> glutathione + 2,2-Dichloroacetaldehyde in the cytosol. S-(2,2-dichloro-1-hydroxy)ethyl-glutathione 2,2-dichloroacetaldehyde-lyase (glutathione-forming), encoded by URE2 [CAALFM_C204710CA] or GTT13 [CAALFM_C303580CA] or GTT12 [CAALFM_C303600CA] or GTT11 [CAALFM_C303720WA] or GTT1 [CAALFM_C305630WA] or GST2 [CAALFM_C402990CA] or GST1 [CAALFM_C406900WA] or GST3 [CAALFM_CR06460WA].
- 10 H2O + 6 fecosterol ester -> 2 B00002 + 2 palmitate + 2 1,2-Diacyl-sn-glycerol + (9Z)-Octadecenoic acid + 4 stearate + linoleate + (9Z,12Z,15Z)-Octadecatrienoic acid in the cytosol. r677iLC915R02115, encoded by TGL99 [CAALFM_C113510CA] or CAALFM_C200740CA or CAALFM_C300400CA.
- ATP + UDP-N-acetylmuramoyl-L-alanyl-D-glutamate + D-lysine <-> ADP + phosphate + UDP-N-acetylmuramoyl-L-alanyl-gamma-D-glutamyl-D-lysine in the cytosol. UDP-N-acetylmuramoyl-L-alanyl-D-glutamate--D-lysine ligase, no gene assigned.
- oxygen + 4 Fe2+ <-> 2 H2O + 4 Fe3+ in the cytosol. r1089iLC915R00078, encoded by YFH1 [CAALFM_C404340CA].
- 14 H2O + 4 ergosterol ester -> palmitate + 2 1,2-Diacyl-sn-glycerol + (9Z)-Octadecenoic acid + 2 stearate + linoleate + (9Z,12Z,15Z)-Octadecatrienoic acid in the cytosol. r675iLC915R02115, encoded by TGL99 [CAALFM_C113510CA] or CAALFM_C200740CA or CAALFM_C300400CA.
- 11,12,15-THETA -> H2O + 15H-11,12-EETA in the cytosol. rxn04850, encoded by DIT2 [CAALFM_CR04630CA].
- ATP + CoA + heptanoate -> diphosphate + AMP + heptanoyl-CoA in the cytosol. r1027iAL1006, encoded by FAA2-1 [CAALFM_C206070WA] or FAA21 [CAALFM_C302810CA] or FAA2 [CAALFM_C305980CA] or FAA2-3 [CAALFM_C704180WA] or FAA4 [CAALFM_CR10160WA].
- 3 NADPH + 3 oxygen + 4,4-dimethyl-5alpha-cholest-7-en-3beta-ol -> 4 H2O + 3 NADP(+) + 3beta-hydroxy-4beta-methyl-5alpha-cholest-7-ene-4alpha-carboxylate in the cytosol. 4,4-dimethyl-5alpha-cholest-7-en-3beta-ol,NADPH:oxygen oxidoreductase (hydroxylating), no gene assigned.
- H2O + N4-(beta-N-acetyl-D-glucosaminyl)-L-asparagine -> L-aspartate + N-acetyl-beta-glucosaminylamine in the cytosol. N4-(beta-N-Acetyl-D-glucosaminyl)-L-asparagine amidohydrolase, no gene assigned.
- H2O + 4-N-(N-Acetyl-D-glucosaminyl)-protein <-> N-acetyl-beta-glucosaminylamine + Peptide L-aspartate in the cytosol. N-linked-glycopeptide-(N-acetyl-beta-D-glucosaminyl)-L-asparagine amidohydrolase, encoded by CAALFM_C206490WA.
- 9alpha-Hydroxyandrosta-1,4-diene-3,17-dione <-> 3-Hydroxy-9,10-secoandrosta-1,3,5(10)-triene-9,17-dione in the cytosol. R09885, no gene assigned.
- ATP + [beta-Adrenergic receptor] <-> ADP + [beta-Adrenergic receptor] phosphate in the cytosol. ATP:beta-adrenergic-receptor phosphotransferase, no gene assigned.
- NADPH + oxygen + Carbamazepine -> H2O + NADP(+) + Carbamazepine-10,11-epoxide in the cytosol. rxn11840, encoded by (COQ6 [CAALFM_C103550CA] and CAALFM_C501290CA) or (DIT2 [CAALFM_CR04630CA] and DIT1 [CAALFM_CR04640WA]).
- 3-(indol-3-yl)pyruvate -> CO2 + indol-3-ylacetaldehyde in the cytosol. r0567YCM606R01974, no gene assigned.
- NADH + diacetyl -> NAD(+) + (R)-acetoin in the cytosol. (R)-Acetoin:NAD+ oxidoreductase, encoded by IFE1 [CAALFM_C104750WA] or IFE2 [CAALFM_CR05340CA].
- all-trans-lycopene <-> gamma-carotene in the cytosol. carotenoid beta-end group lyase (decyclizing), no gene assigned.
- gamma-carotene <-> all-trans-beta-carotene in the cytosol. carotenoid beta-end group lyase (decyclizing), no gene assigned.
- ATP + CoA + 3alpha,7alpha,12alpha-Trihydroxy-5beta-cholestan-26-oate <-> diphosphate + AMP + 3alpha,7alpha,12alpha-Trihydroxy-5beta-cholestanoyl-CoA in the cytosol. 3alpha,7alpha,12alpha-Trihydroxy-5beta-cholestanate:CoA ligase (AMP-forming), no gene assigned.
- 2 H2O + 3-cyanopyridine -> nicotinate + NH3 in the cytosol. R598ANIGER, no gene assigned.
- 4-(4-deoxy-alpha-D-galact-4-enuronosyl)-D-galacturonate <-> 2 (4S,5R)-4,5-dihydroxy-2,6-dioxohexanoate in the cytosol. 4-(4-deoxy-alpha-D-galact-4-enuronosyl)-D-galacturonate lyase, no gene assigned.
- NADPH + oxygen + Valproic acid -> H2O + NADP(+) + 2-n-Propyl-4-hydroxypentanoic acid in the cytosol. rxn11852, encoded by COQ6 [CAALFM_C103550CA] and CAALFM_C501290CA.
- CoA + 3-Oxo-OPC4-CoA -> acetyl-CoA + (+)-7-Isojasmonic acid CoA in the cytosol. rxn07689, encoded by POT1-2 [CAALFM_C200780WA] or FOX3 [CAALFM_C301460CA] or POT1 [CAALFM_CR00150CA].
- H2O + P1,P6-Bis(5'-adenosyl)hexaphosphate <-> AMP + Adenosine 5'-pentaphosphate in the cytosol. P1,P6-bis(5'-adenosyl)hexaphosphate nucleotidohydrolase (AMP-forming), no gene assigned.
- 11beta,18-Epoxy-18,21-dihydroxypregn-4-ene-3,20-dione -> 11beta,21-Dihydroxy-3,20-dioxo-4-pregnen-18-al in the cytosol. R08953, no gene assigned.
- 14 H2O + 4 Episterol ester -> palmitate + 2 1,2-Diacyl-sn-glycerol + (9Z)-Octadecenoic acid + stearate + 2 linoleate + (9Z,12Z,15Z)-Octadecatrienoic acid in the cytosol. r676iLC915R02115, encoded by TGL99 [CAALFM_C113510CA] or CAALFM_C200740CA or CAALFM_C300400CA.
- NADPH + oxygen + guaiacol -> H2O + NADP(+) + formaldehyde + catechol in the cytosol. R245ANIGER, encoded by CAALFM_C704280CA.
- betanidin -> Dopaxanthin quinone in the cytosol. R08829, no gene assigned.
- oxygen + 4 4-hydroxylamino-2,6-dinitrotoluene <-> 4 H2O + 2 2,2',6,6'-Tetranitro-4,4'-azoxytoluene in the cytosol. rxn11690, no gene assigned.
- H2O + acrylamide -> acrylate + NH3 in the cytosol. AMID5, encoded by CAALFM_C602660CA or CAALFM_C701670WA or CAALFM_C702920WA.
- acrylate + NH3 -> 2 H2O + acrylonitrile in the cytosol. Acrylonitrile aminohydrolase, no gene assigned.
- oxygen + 2 R'C(R)SH <-> H2O2 + R'C(R)S-S(R)CR' in the cytosol. thiol:oxygen oxidoreductase, encoded by CAALFM_C701720WA or ERV1 [CAALFM_CR03010CA].
- oxygen + melatonin -> N1-acetyl-N2-formyl-5-methoxykynuramine in the cytosol. melatonin:oxygen 2,3-dioxygenase (indole-decyclizing), encoded by CAALFM_C500800CA.
- ATP + D-xylulose -> ADP + D-xylulose 5-phosphate in the cytosol. r1094YCM606R01639, encoded by XKS1 [CAALFM_C405300WA].
- Abieta-7,13-dien-18,18-diol <-> H2O + abieta-7,13-diene-18-al in the cytosol. R10078KEGGR10078, no gene assigned.
- 3-maleylpyruvate <-> 3-fumarylpyruvate in the cytosol. R272ANIGERR03868, no gene assigned.
- GTP + (5')ppPur-mRNA <-> diphosphate + G(5')pppPur-mRNA in the cytosol. GTP:mRNA guanylyltransferase, encoded by CGT1 [CAALFM_C405760WA].
- 3 NADPH + 3 oxygen + obtusifoliol -> 4 H2O + 3 NADP(+) + formate + 4alpha-methyl-5alpha-ergosta-8,14,24(28)-trien-3beta-ol in the cytosol. sterol,NADPH:oxygen oxidoreductase (14-methyl cleaving), encoded by ERG11 [CAALFM_C500660CA].
- H2O + (9Z,12Z,15Z)-Octadecatrienoyl-CoA -> CoA + (9Z,12Z,15Z)-Octadecatrienoic acid in the cytosol. rxn11713, no gene assigned.
- H2O + 3-phosphonopyruvate -> phosphate + pyruvate in the cytosol. 3-phosphonopyruvate hydrolase, no gene assigned.
- H2O + 7-Isopropyl-4-methyloxepan-2-one <-> 6-Hydroxy-3,7-dimethyloctanoate in the cytosol. 7-isopropyl-4-methyloxepan-2-one lactonohydrolase, no gene assigned.
- 2 H2O + Benzonitrile <-> benzoic acid + NH3 in the cytosol. R246ANIGERR05591, no gene assigned.
- 4 H2O + 12 benzoic acid + 7 1-Methyl-delta(1)-pyrrolinium <-> 7 cocaine in the cytosol. rxn04558, no gene assigned.
- H2O + cocaine -> benzoic acid + ecgonine methyl ester in the cytosol. cocaine benzoylhydrolase, no gene assigned.
- benzoin <-> 2 benzaldehyde in the cytosol. 2-hydroxy-1,2-diphenylethanone benzaldehyde-lyase (benzaldehyde-forming), no gene assigned.
- H2O + benzaldehyde <-> salicylaldehyde in the cytosol. RXN12261MetaCyc, no gene assigned.
- mandelonitrile <-> CN- + benzaldehyde in the cytosol. mandelonitrile benzaldehyde-lyase (cyanide-forming), no gene assigned.
- H2O + CN- -> formamide in the cytosol. formamide hydro-lyase (cyanide-forming), no gene assigned.
- NADH + D-xylose -> NAD(+) + xylitol in the cytosol. xylitol:NAD+ oxidoreductase, encoded by GRE3 [CAALFM_C502930CA].
- ATP + AMP -> 2 ADP in the cytosol. r0148YCM606R00127, encoded by HBR1 [CAALFM_C100340WA] or ADK1 [CAALFM_C601910WA].
- H2O + (1-(5-Deoxy-beta-D-ribofuranosyl)-5-fluoro-1,2-dihydro-2-oxo-4-pyrimidinyl)-carbamic acid pentyl ester <-> CO2 + 5'-Deoxy-5-fluorocytidine + 1-pentanol in the cytosol. capecitabine hydrolase, no gene assigned.
- H2O + 5'-Deoxy-5-fluorocytidine -> NH3 + 5'-Deoxy-5-fluorouridine in the cytosol. 5'-deoxy-5-fluorocytidine aminohydrolase, encoded by CAALFM_C406860CA.
- NADPH + oxygen + caffeine -> H2O + NADP(+) + formaldehyde + paraxanthine in the cytosol. caffeine:oxygen oxidoreductase (N3-demethylating), encoded by DIT2 [CAALFM_CR04630CA].
- H2O + paraxanthine -> 1,7-dimethylurate in the cytosol. rxn07735, encoded by (COQ6 [CAALFM_C103550CA] and CAALFM_C501290CA) or (DIT2 [CAALFM_CR04630CA] and DIT1 [CAALFM_CR04640WA]).
- H2O + Benzonitrile <-> Benzamide in the cytosol. benzamide hydro-lyase, no gene assigned.
- H2O + Benzamide -> benzoic acid + NH3 in the cytosol. Acylamide aminohydrolase, encoded by CAALFM_C602660CA or CAALFM_C701670WA or CAALFM_C702920WA.
- H2O + (2E,6Z,9Z,12Z,15Z,18Z)-Tetracosahexa-2,6,9,12,15,18-enoyl-CoA -> (6Z,9Z,12Z,15Z,18Z)-3-Hydroxytetracosapenta-6,9,12,15,18-enoyl-CoA in the cytosol. rxn07741, no gene assigned.
- NADH + estrone -> NAD(+) + 17beta-estradiol in the cytosol. Estradiol-17beta:NAD+ 17-oxidoreductase, encoded by CAALFM_CR06070WA.
- NADPH + oxygen + 17beta-estradiol -> H2O + NADP(+) + 1,3,5(10)-estratriene-3,16-alpha,17beta-triol in the cytosol. rxn02215, encoded by DIT2 [CAALFM_CR04630CA].
- NADPH + oxygen + 17beta-estradiol -> H2O + NADP(+) + 2-Hydroxyestradiol in the cytosol. rxn02216, encoded by DIT2 [CAALFM_CR04630CA].
- NADH + oxygen + 17beta-estradiol -> H2O + NAD(+) + 2-Hydroxyestradiol in the cytosol. rxn02214, encoded by DIT2 [CAALFM_CR04630CA].
- H2O + alpha,alpha-Trehalose -> 2 alpha-D-glucose in the cytosol. r763iLC915R00010, encoded by NTH1 [CAALFM_CR00560WA] or ATC1 [CAALFM_C106940CA].
- oxygen + D-tryptophan -> N-formyl-D-kynurenine in the cytosol. D-tryptophan:oxygen 2,3-oxidoreductase (decyclizing), encoded by CAALFM_C500800CA.
- NADPH + oxygen + TCE -> H2O + NADP(+) + TCE epoxide in the cytosol. trichloroethene, NADPH:oxygen oxidoreductase (RH-hydroxylating or -epoxidizing), encoded by (COQ6 [CAALFM_C103550CA] and CAALFM_C501290CA) or (DIT2 [CAALFM_CR04630CA] and DIT1 [CAALFM_CR04640WA]).
- ATP + (R)-lipoate -> diphosphate + Lipoyl-AMP in the cytosol. RXN8654MetaCyc, no gene assigned.
- Lipoyl-AMP + Apoprotein -> AMP + Enzyme N6-(lipoyl)lysine in the cytosol. r648iLC915R07771, no gene assigned.
- 3 NADPH + 3 oxygen + 4alpha-Methyl-5alpha-cholesta-7-en-3beta-ol -> 4 H2O + 3 NADP(+) + CO2 + 5alpha-cholest-7-en-3beta-ol in the cytosol. rxn06655, encoded by ERG25 [CAALFM_CR02370WA] or ERG26 [CAALFM_C406270CA] or ERG27 [CAALFM_CR01140CA].
- 2 NADPH + L-1-pyrroline-3-hydroxy-5-carboxylate -> H2O + 2 NADP(+) + L-proline in the cytosol. r0687YCM606R03293, encoded by PRO3 [CAALFM_C400240CA].
- H2O + 5'-Phosphopolynucleotide <-> phosphate + Polynucleotide in the cytosol. 5'-Phosphopolynucleotide 5'-phosphohydrolase, encoded by CET1 [CAALFM_CR02090CA].
- H2O + 3'-Phosphopolynucleotide <-> phosphate + Polynucleotide in the cytosol. Polynucleotide 3'-phosphohydrolase, no gene assigned.
- FADH2 + L-1-pyrroline-3-hydroxy-5-carboxylate -> FAD + trans-4-hydroxy-L-proline in the cytosol. trans-4-Hydroxy-L-proline:NAD+ oxidoreductase, no gene assigned.
- H2O + 2-dehydro-3-deoxy-D-glucarate -> D-glucarate in the cytosol. D-glucarate hydro-lyase, no gene assigned.
- H2O + alpha,alpha-Trehalose -> 2 D-glucose in the cytosol. r0193YCM606R00010, encoded by NTH1 [CAALFM_CR00560WA] or ATC1 [CAALFM_C106940CA].
- H2O + 3-Chloro-2-methyldienelactone <-> 3-Chloro-2-methylmaleylacetate in the cytosol. dienelactone hydrolase, no gene assigned.
- ATP + N-((R)-Pantothenoyl)-L-cysteine -> ADP + (R)-4'-Phosphopantothenoyl-L-cysteine in the cytosol. ATP:pantothenate 4'-phosphotransferase, encoded by CAALFM_C602980CA.
- H2O + leukotriene A4 <-> leukotriene B4 in the cytosol. r0707YCM606R03057, encoded by LKH1 [CAALFM_C110490WA].
- ATP + CMP -> ADP + CDP in the cytosol. r1703YCM606R00512, encoded by URA6 [CAALFM_C104420CA].
- NADPH + oxygen + Valproic acid -> H2O + NADP(+) + 2-n-Propyl-5-hydroxypentanoic acid in the cytosol. rxn11853, encoded by COQ6 [CAALFM_C103550CA] and CAALFM_C501290CA.
- NADH + all-trans-retinal -> NAD(+) + all-trans-retinol in the cytosol. Retinol:NAD+ oxidoreductase, encoded by ADH2 [CAALFM_C108330CA].
- 2 H2O + GTP -> 2 phosphate + GMP in the cytosol. GTP phosphohydrolase, encoded by CAALFM_C406230CA.
- H2O + cis-3-Chloro-2-propenal -> cis-3-Chloroacrylic acid in the cytosol. rxn06890, encoded by CAALFM_C100410CA or ALD5 [CAALFM_C202970CA] or CAALFM_C702010CA.
- ATP + CoA + 3alpha,7alpha,12alpha-Trihydroxy-5beta-cholestan-26-oate <-> diphosphate + AMP + (25R)-3alpha,7alpha,12alpha-trihydroxy-5beta-cholestan-26-oyl-CoA in the cytosol. 3alpha,7alpha,12alpha-trihydroxy-5beta-cholestanoate:CoA ligase(AMP-forming), no gene assigned.
- ATP + CoA + trihydroxycoprostanoate <-> diphosphate + AMP + (25R)-3alpha,7alpha,12alpha-trihydroxy-5beta-cholestan-26-oyl-CoA in the cytosol. N64624614629RXNMetaCyc, no gene assigned.
- NADH + octanal -> NAD(+) + octanol in the cytosol. 1-Octanol:NAD+ oxidoreductase, encoded by ADH2 [CAALFM_C108330CA].
- NADH + (25R)-3alpha,7alpha-dihydroxy-5beta-cholestan-26-al -> NAD(+) + (25R)-5beta-cholestane-3alpha,7alpha,26-triol in the cytosol. rxn03282, encoded by ADH2 [CAALFM_C108330CA].
- NADPH + 1-hydroxy-2-methyl-2-(E)-butenyl 4-diphosphate -> H2O + NADP(+) + dimethylallyl diphosphate in the cytosol. dimethyallyl diphosphate:NADP+ oxidoreductase, no gene assigned.
- H2O + NPC -> SN-38 + 4-Amino-1-piperidinecarboxylic acid in the cytosol. rxn12030, no gene assigned.
- H2O + guanosine 3'-diphosphate 5'-triphosphate <-> diphosphate + GTP in the cytosol. RXN06427MetaCyc, no gene assigned.
- ATP + Myosin heavy chain <-> ADP + Myosin heavy-chain phosphate in the cytosol. ATP:myosin-heavy-chain O-phosphotransferase, no gene assigned.
- H2O + gamma-Glutamyl-beta-cyanoalanine -> L-glutamate + 3-cyano-L-alanine in the cytosol. (5-Glutamyl)-peptide:amino-acid 5-glutamyltransferase, encoded by CIS2 [CAALFM_C100550WA] or ECM38 [CAALFM_C403540CA].
- NADPH + oxygen + TCE -> H2O + NADP(+) + Chloral in the cytosol. trichloroethene, NADPH:oxygen oxidoreductase (RH-hydroxylating or -epoxidizing), encoded by (COQ6 [CAALFM_C103550CA] and CAALFM_C501290CA) or (DIT2 [CAALFM_CR04630CA] and DIT1 [CAALFM_CR04640WA]).
- trichloroethanol <-> Chloral in the cytosol. R09149, encoded by SOU2 [CAALFM_C406380WA].
- H2O + 5,6-dihydrouracil -> N-carbamoyl-beta-alanine in the cytosol. r0761iAL1006R02269, no gene assigned.
- H2O + 5',5'''-diadenosine pentaphosphate <-> AMP + Adenosine 5'-tetraphosphate in the cytosol. P1,P5-bis(5'-adenosyl)pentaphosphate nucleotidohydrolase (AMP-forming), no gene assigned.
- H2O + Adenosine 5'-tetraphosphate <-> ATP + phosphate in the cytosol. Adenosine-tetraphosphate phosphohydrolase, no gene assigned.
- ATP + pseudouridine -> ADP + pseudouridine 5'-phosphate in the cytosol. ATP:pseudouridine 5'-phosphotransferase, encoded by CAALFM_C307920WA.
- H2O + thromboxane A2 <-> Thromboxane B2 in the cytosol. rxn02734, no gene assigned.
- NADPH + oxygen + Lidocaine -> H2O + NADP(+) + 3-Hydroxylidocaine in the cytosol. rxn11822, encoded by (COQ6 [CAALFM_C103550CA] and CAALFM_C501290CA) or (DIT2 [CAALFM_CR04630CA] and DIT1 [CAALFM_CR04640WA]).
- H2O + GTP -> phosphate + GDP in the cytosol. r0804YCM606R00335, encoded by CAALFM_C406230CA.
- FADH2 + (2E,6Z,9Z,12Z,15Z,18Z)-Tetracosahexa-2,6,9,12,15,18-enoyl-CoA -> FAD + (6Z,9Z,12Z,15Z,18Z)-Tetracosapentaenoyl-CoA in the cytosol. rxn07740, encoded by PXP2 [CAALFM_C301930WA] or POX1-3 [CAALFM_C301960CA] or POX1 [CAALFM_C603560WA].
- 3 H2O + GTP -> 3 phosphate + guanosine in the cytosol. r869ANIDULANS, no gene assigned.
- isofucosterol -> 5-dehydroavenasterol in the cytosol. rxn07318, no gene assigned.
- H2O + FAD + deoxycholate <-> cholate + FADH2 in the cytosol. deoxycholate:FAD oxidoreductase (7alpha-dehydroxylating), no gene assigned.
- ATP + CoA + cholate -> diphosphate + AMP + choloyl-CoA in the cytosol. Cholate:CoA ligase (AMP-forming), no gene assigned.
- H2O + choloyl-CoA -> CoA + cholate in the cytosol. choloyl-CoA hydrolase, no gene assigned.
- ATP + [Hydroxymethylglutaryl-CoA reductase (NADPH)] <-> ADP + [Hydroxymethylglutaryl-CoA reductase (NADPH)] phosphate in the cytosol. ATP:[hydroxymethylglutaryl-CoA reductase (NADPH)] phosphotransferase, no gene assigned.
- H2O + 2',3'-cyclic AMP -> adenosine 2'-monophosphate in the cytosol. r0155YCM606, encoded by CAALFM_CR06690CA.
- H2O + adenosine 2'-monophosphate -> phosphate + adenosine in the cytosol. RXN14513MetaCyc, encoded by CAALFM_C101400CA or ISN1 [CAALFM_C101650WA] or SAC1 [CAALFM_C109990WA] or CAALFM_C303860WA or CAALFM_C400880WA or CAALFM_C504360CA or CAALFM_C603040CA.
- ATP + L-ribulose -> ADP + L-ribulose 5-phosphate in the cytosol. r240AORYZAER02439, no gene assigned.
- H2O + Monoethylglycinexylidide -> 2,6-Dimethylaniline + N-ethylglycine in the cytosol. Monoethylglycinexylidide amidohydrolase, no gene assigned.
- (S)-citramalate <-> H2O + mesaconate in the cytosol. (S)-2-methylmalate hydro-lyase, no gene assigned.
- CoA + mesaconate <-> H2O + mesaconyl-C1-CoA in the cytosol. rxn02624, no gene assigned.
- methylsuccinyl-CoA <-> mesaconyl-C1-CoA in the cytosol. RXN8959MetaCyc, no gene assigned.
- H2O + CoA -> adenosine 3',5'-bisphosphate + pantetheine 4'-phosphate in the cytosol. r0119YCM606, encoded by PPT2 [CAALFM_C109480WA].
- H2O + (Glc)3(GlcNAc)2(Man)9(Asn)1 -> D-glucose + (Glc)2(GlcNAc)2(Man)9(Asn)1 in the cytosol. r753iLC915R05979, encoded by CWH41 [CAALFM_C406100WA].
- H2O + (Glc)2(GlcNAc)2(Man)9(Asn)1 -> D-glucose + (Glc)1(GlcNAc)2(Man)9(Asn)1 in the cytosol. r769iLC915R05980, encoded by ROT2 [CAALFM_C500220WA].
- H2O + (Glc)1(GlcNAc)2(Man)9(Asn)1 -> D-glucose + (GlcNAc)2(Man)9(Asn)1 in the cytosol. r770iLC915R05981, encoded by ROT2 [CAALFM_C500220WA].
- 4 H2O + (GlcNAc)2(Man)9(Asn)1 -> 4 D-Mannose + (GlcNAc)2(Man)5(Asn)1 in the cytosol. r755iLC915R05982, no gene assigned.
- 3 H2O + (GlcNAc)2(Man)5(Asn)1 -> 2 B00001 + 2 D-Mannose + (GlcNAc)2(Man)3(Asn)1 in the cytosol. r756iLC915R05982, no gene assigned.
- NADPH + L-1-pyrroline-3-hydroxy-5-carboxylate -> NADP(+) + trans-4-hydroxy-L-proline in the cytosol. r706ANIDULANSR03293, encoded by PRO3 [CAALFM_C400240CA].
- 1-Hydroxypyrene-6,7-oxide <-> 1,6-Dihydroxypyrene in the cytosol. R09172, no gene assigned.
- 1,6-Dihydroxypyrene <-> 1,6-Pyrenequinone in the cytosol. R09173, no gene assigned.
- H2O + 2-Hydroxy-2'-deoxyadenosine 5'-triphosphate <-> diphosphate + 2-Hydroxy-dAMP in the cytosol. 2-hydroxy-dATP diphosphohydrolase, no gene assigned.
- H2O + (2E)-5-methylhexa-2,4-dienoyl-CoA <-> 3-hydroxy-5-methylhex-4-enoyl-CoA in the cytosol. 3-hydroxy-5-methylhex-4-enoyl-CoA hydro-lyase, no gene assigned.
- NADH + 1-naphthaldehyde -> NAD(+) + 1-Hydroxymethylnaphthalene in the cytosol. alcohol:NAD+ oxidoreductase, encoded by ADH2 [CAALFM_C108330CA].
- Poly[(R)-3-hydroxyoctanoate]n <-> Poly[(R)-3-hydroxyoctanoate]x in the cytosol. poly[(R)-3-hydroxyoctanoate] hydrolase, no gene assigned.
- 2 H2O + nitrile -> Carboxylate + NH3 in the cytosol. r535AORYZAER00540, no gene assigned.
- H2O + ethylphosphate <-> phosphate + ethanol in the cytosol. RXN8748MetaCyc, encoded by CAALFM_C108780WA or PHO8 [CAALFM_C110430WA].
- H2O2 + ethanol -> 2 H2O + acetaldehyde in the cytosol. RXN661MetaCyc, encoded by CAT1 [CAALFM_C106810WA].
- 1,6,6-trimethyl-2,7-dioxobicyclo-(3,2,2)nonan-3-one -> 4,5-dihydro-5,5-dimethyl-4-(3-oxobutyl)furan-2(3H)-one in the cytosol. rxn11611, no gene assigned.
- H2O + toluene <-> 4-methylphenol in the cytosol. rxn03937, no gene assigned.
- H2O2 + betanidin <-> 2 H2O + betanidin quinone in the cytosol. betanidin peroxidase, no gene assigned.
- 2-methylpropanal oxime <-> (Z)-2-Methylpropanal oxime in the cytosol. 2-methylpropanal-oxime cis-trans isomerase, no gene assigned.
- GTP <-> diphosphate + 3',5'-cyclic GMP in the cytosol. r970iLC915R00434, encoded by CYR1 [CAALFM_C703070CA].
- H2O + 3',5'-cyclic GMP -> GMP in the cytosol. r0036YCM606R01234, encoded by PDE1 [CAALFM_C502290WA].
- 3 H2O + GTP -> diphosphate + formate + 2,5-diamino-6-hydroxy-4-(5'-phosphoribosylamino)-pyrimidine in the cytosol. r0525YCM606R00425, encoded by RIB1 [CAALFM_CR02990CA].
- NADPH + 2,5-diamino-6-hydroxy-4-(5'-phosphoribosylamino)-pyrimidine -> NADP(+) + 2,5-diamino-6-(5-phosphono)ribitylamino-4(3H)-pyrimidinone in the cytosol. r0015YCM606R09376, encoded by CAALFM_C112810WA.
- NADH + 2,5-diamino-6-hydroxy-4-(5'-phosphoribosylamino)-pyrimidine -> NAD(+) + 2,5-diamino-6-(5-phospho-D-ribitylamino)pyrimidin-4(3H)-one in the cytosol. RXN10057MetaCyc, encoded by CAALFM_C112810WA.
- NADPH + 2,5-diamino-6-hydroxy-4-(5'-phosphoribosylamino)-pyrimidine -> NADP(+) + 2,5-diamino-6-(5-phospho-D-ribitylamino)pyrimidin-4(3H)-one in the cytosol. RXN14171MetaCyc, encoded by CAALFM_C112810WA.
- H2O + 2,5-diamino-6-hydroxy-4-(5'-phosphoribosylamino)-pyrimidine -> 5-amino-6-(5-phosphoribosylamino)uracil + NH3 in the cytosol. r1775AORYZAER03459, no gene assigned.
- H2O + 2-Methylbut-2-enoyl-CoA <-> (2S,3S)-3-Hydroxy-2-methylbutanoyl-CoA in the cytosol. r905iLC915R04204, no gene assigned.
- 3 NADH + 3 oxygen + 4,4-dimethyl-5alpha-cholest-7-en-3beta-ol -> 4 H2O + 3 NAD(+) + 3beta-hydroxy-4beta-methyl-5alpha-cholest-7-ene-4alpha-carboxylate in the cytosol. 4,4-dimethyl-5alpha-cholest-7-en-3beta-ol,NADH:oxygen oxidoreductase (hydroxylating), encoded by ERG25 [CAALFM_CR02370WA].
- 2 NADPH + oxygen + TCE -> 2 NADP(+) + trichloroethanol in the cytosol. RXN9153MetaCyc, no gene assigned.
- dihydroxyfumarate <-> Oxaloglycolate in the cytosol. rxn02243, no gene assigned.
- strictosidine-aglycone -> Dialdehyde in the cytosol. rxn04076, no gene assigned.
- L-cysteate -> CO2 + taurine in the cytosol. r985AORYZAER01682, encoded by GAD1 [CAALFM_C111660WA].
- 1-hydroxyneurosporene <-> demethylspheroidene in the cytosol. 1-hydroxy-1,2-dihydrolycopene:acceptor oxidoreductase, no gene assigned.
- alpha-D-Hexose 1-phosphate <-> alpha-D-Hexose 6-phosphate in the cytosol. alpha-D-Hexose 1-phosphate 1,6-phosphomutase, encoded by CAALFM_C307490WA or PGM2 [CAALFM_CR02820WA].
- H2O + Brachiose -> D-glucose + alpha-D-glucose in the cytosol. Isomaltose 6-alpha-D-glucanohydrolase, encoded by CAALFM_C504940WA or MAL2 [CAALFM_CR10790WA].
- formyl-isoglutamine -> H2O + 4-Imidazolone-5-propanoate in the cytosol. rxn11596, no gene assigned.
- H2O + D-O-Phosphoserine -> phosphate + D-serine in the cytosol. D-O-Phosphoserine phosphohydrolase, encoded by SER2 [CAALFM_C202690WA].
- H2O + glycerophosphoglycerol -> sn-glycerol 3-phosphate + glycerol in the cytosol. RXN14073MetaCyc, encoded by GDE1 [CAALFM_C504510WA].
- H2O + 4,21-Dehydrocorynantheine aldehyde -> Dialdehyde in the cytosol. rxn04077, no gene assigned.
- H2O + trans-2-Enoyl-OPC4-CoA -> 3-Hydroxy-OPC4-CoA in the cytosol. rxn07687, no gene assigned.
- ATP + 2'-Deoxy-5-hydroxymethylcytidine-5'-diphosphate <-> ADP + 2'-Deoxy-5-hydroxymethylcytidine-5'-triphosphate in the cytosol. ATP:2'-deoxy-5-hydroxymethylcytidine-5'-diphosphate phosphotransferase, encoded by YNK1 [CAALFM_C502890WA].